Drug: Arginine hydrochloride
KEGG drug D06483
Also called: R-gene (TN)

## Properties
- Formula: C6H14N4O2. HCl
- Exact mass: 210.0884
- Mol weight: 210.66

## Efficacy
- Supplement (arginine)

## Classification
- Anatomical Therapeutic Chemical (ATC) classification > B BLOOD AND BLOOD FORMING ORGANS > B05 BLOOD SUBSTITUTES AND PERFUSION SOLUTIONS > B05X I.V. SOLUTION ADDITIVES > B05XB Amino acids > B05XB01 Arginine hydrochloride
- Risk category of Japanese OTC drugs > Third-class OTC drugs > Inorganic and organic chemicals > L-Arginine

## Comment
- ATC code: B05XB01
- Chemical structure group: DG00189
- Product (DG00189): D01126<JP/US>

## Cross-references
- PubChem: 47208139
- LigandBox: D06483
